calcitetrol (cpd39882) in ModelSEED biochemistry

formula C27H44O4, charge 0; SMILES C=C1/C(=C\C=C2/CCC[C@]3(C)[C@@H]([C@H](C)CC[C@@H](O)C(C)(C)O)CC[C@@H]23)C[C@@H](O)C[C@@H]1O; InChIKey WFZKUWGUJVKMHC-UKBUZQLGSA-N

Synonyms: (1S,3R,5Z,7E,24R,25)-9,10-secocholesta-5,7,10(19)-triene-1,3,24,25-tetrol

ChEBI 47799

Formed in:
- O2 + 2 H+ + Calcitriol + 2 Reduced adrenodoxin <=> H2O + 2 Oxidized adrenodoxin + calcitetrol (rxn49654)
- O2 + 2 H+ + 2 Reduced adrenodoxin + secalciferol <=> H2O + 2 Oxidized adrenodoxin + calcitetrol (rxn52742)
Consumed in:
- O2 + 2 H+ + 2 Reduced adrenodoxin + calcitetrol <=> 2 H2O + 2 Oxidized adrenodoxin + (1S)-1,25-dihydroxy-24-oxocalciol (rxn49656)